Organism: Mus musculus
Source: MouseCyc (gene list; steps from MetaCyc)

Reactions in order:
1. UDP-α-D-glucose + a [glycogenin] => an α-D-glucosyl-[glycogenin] + UDP + H+ (EC 2.4.1.186)
2. UDP-α-D-glucose [cytosol] + an α-D-glucosyl-[glycogenin] [cytosol] => (1,4-α-D-glucosyl)n-glucosyl glucogenin + UDP + H+ [out] (EC 2.4.1.186)
3. UDP-α-D-glucose + a glucosylated glycogenin => a glucosylated glycogenin + UDP (EC 2.4.1.11)
4. a glucosylated glycogenin => a glycogen (EC 2.4.1.18)

Genes (5): Ugp2, Gyg1, Gys1, Gys2, Gbe1

Pathway name: glycogen biosynthesis II (from UDP-D-Glucose)

Identifier: PWY-5067
Pathway class: Glycogen and Starch Biosynthesis
Expected taxonomic range: Fungi; Metazoa
Key reactions: UDP-glucose:glycogenin 4-alpha-D-glucosyltransferase
References: PMID 7672505, 14502990, 21220783, 9730163, 12051921, 9023518, 15238248, 8354390, 12179957

Summary (from the reference record of this pathway):
General Background

Glycogen is a highly branched glucose polymer that serves as a form of energy storage in animals and fungi. It resembles plant-produced starch and is sometimes called "animal starch".

Glycogen is formed of small chains of 8 to 12 glucose molecules linked together by α (1->4) bonds. These small chains, also known as maltodextrins, are in turn linked together by α (1->6) bonds. The α-1,4 linkages make up approximately 95% of the total molecule. The α-1,6 branches accounts for 7-10% of the linkages and are evenly distributed within the glycogen particle.

Since each chain (with the exception of the outer unbranched chains) supports two branches, glycogen particles grow spherically by adding tiers (a tier corresponds to the spherical space separating two consecutive branches from all chains located at similar distance from the center of the particle). Mathematical modelling predicts a maximal value for the particle size above which further growth is impossible as there would not be sufficient space for interaction of the chains with the catalytic sites of glycogen metabolism enzymes. This generates a particle consisting of 12 tiers corresponding to a 42 nm maximal diameter including 55 000 glucose residues. 36% of this total number rests in the outer (unbranched) shell and is thus readily accessible to glycogen catabolism without debranching [PMID 12179957].

Although glycogen and starch are two distinct physical states of the same type of storage polysaccharide, starch is solid semi-crystalline while glycogen particles are entirely hydrosoluble [PMID 21220783].

Glucose is polymerized within the polysaccharides thanks to its activation in the form of a nucleotide-sugar through the action of NDP-glucose pyrophosphorylase. All eukaryotes known synthesize glycogen from UDP-α-D-glucose while all Gram-negative glycogen accumulating bacteria use ADP-α-D-glucose (see glycogen biosynthesis II (from UDP-D-Glucose) and glycogen biosynthesis I (from ADP-D-Glucose)).

About This Pathway

In mammals glycogen is synthesized and stored primarily in liver and muscle cells [PMID 8354390, 9023518]. Glycogen metabolism is a major component of whole-body glucose metabolism, and defective glycogen storage is associated with several diseases, including type 2 diabetes.

The precursor for glycogen synthesis in mammals is UDP-α-D-glucose, which is produced from α-D-glucopyranose 1-phosphate by the enzyme UDP-glucose pyrophosphorylase.

Initiation of glycogen biosynthesis in mammals is mediated by the enzyme glycogenin (EC 2.4.1.186). This unusual enzyme catalyzes two reactions: first, it transfers one glucose unit from UDP-glucose to form an oligosaccharide covalently attached to itself at a tyrosine residue (Tyr194). Next it catalyzes the addition of additional glucose units to the first one by α-1,4-glucosidic linkages, forming a glycogen primer [PMID 15238248, 12051921].

The mammalian glycogen synthase, which is a homotetramer of 85 kDa subunits, attaches to the glucosylated glycogenin complex, and catalyzes the transfer of the glucose moiety of additional UDP-α-D-glucose molecules by α-1,4-glucosidic linkage, extending the glycogen chain further.

During this elongation process, branched α-1,6-glucosidic linkages are formed by the 1,4-α-glucan branching enzyme, which cuts groups of ~6 glucose units from the end of the chains, and reattaches them by α-1,6-linkages, forming branched points.

This process continues, forming a complex termed proglycogen, which is about 400 kDa. At this point, a different glycogen synthase, with a lower affinity for UDP-α-D-glucose, replaces the previous synthase, and along with the branching enzyme, catalyzes the synthesis of a final macroglycogen polymer, which is about 10,000 kDa [PMID 7672505].
